ModelSEED biochemistry: EC 1.3.98

11 reactions.

tryptophan 5-halogenase (rxn21402): FAD + L-Tryptophan + H+ + Cl- <=> FADH2 + 5-chloro-L-tryptophan. EC 1.3.98.-; MetaCyc RXN-11104
unnamed reaction (rxn41358): H+ + Oxidized-Factor-F420 + 2,4,6-trinitrophenol hydride-Meisenheimer complex <=> Reduced-Factor-F420 + 2,4,6-TNP. EC 1.3.98.M5; MetaCyc RXN-16305
unnamed reaction (rxn41718): 2 H2O2 + 2 H+ + Fe-coproporphyrin III => 4 H2O + 2 CO2 + Heme. EC 1.3.98.M4; MetaCyc RXN-17519; Rhea 56516, 56517, 56518, 56519
unnamed reaction (rxn44157): 2 S-Adenosyl-L-methionine + Fe-coproporphyrin III => 2 CO2 + Heme + 2 L-Methionine + 2 5'-Deoxyadenosine. EC 1.3.98.M2; MetaCyc RXN-15808; Rhea 56520, 56521, 56522, 56523
unnamed reaction (rxn46304): Oxidized-Factor-F420 + 2,4,6-trinitrophenol dihydride-Meisenheimer complex, aci-nitro form <=> Reduced-Factor-F420 + 2,4,6-trinitrophenol hydride-Meisenheimer complex. EC 1.3.98.-; MetaCyc RXN-16310
Fumarate dependent DHORD (rxn13251): Fumarate + S-Dihydroorotate => Succinate + Orotate. EC 1.3.98.1; dG'0 -14.3 +/- 0.6 kcal/mol (eQuilibrator); KEGG R01867; MetaCyc RXN-9929; Rhea 30059, 30060, 30061, 30062; also called (S)-dihydroorotate:fumarate oxidoreductase; DHOD (ambiguous); DHODase (ambiguous); DHOdehase (ambiguous)
DHODase (ambiguous) (rxn37804): Fumarate + S-Dihydroorotate => Succinate + Orotate. EC 1.3.98.1; dG'0 -14.3 +/- 0.6 kcal/mol (eQuilibrator); KEGG R01867; MetaCyc RXN-9929; Rhea 30059, 30060, 30061, 30062; also called (S)-dihydroorotate:fumarate oxidoreductase; DHOD (ambiguous); DHOdehase (ambiguous); dihydoorotic acid dehydrogenase (ambiguous); obsolete duplicate of rxn13251
coproporphyrinogen-III:S-adenosyl-L-methionine oxidoreductase(decarboxylating) (rxn04704): 2 S-Adenosyl-L-methionine + CoproporphyrinogenIII <=> 2 CO2 + 2 L-Methionine + ProtoporphyrinogenIX + 2 5'-Deoxyadenosine. EC 1.3.98.3, 1.3.99.22; KEGG R06895; MetaCyc HEMN-RXN; BiGG CPPPGO2; Rhea 15425, 15426, 15427, 15428; also called HemN; Oxygen Independent coproporphyrinogen-III oxidase; coproporphyrinogen III oxidase; coproporphyrinogen dehydrogenase
coproporphyrinogen-III:S-adenosyl-L-methionine oxidoreductase(decarboxylating) (rxn32315): 2 S-Adenosyl-L-methionine + CoproporphyrinogenIII <=> 2 CO2 + 2 L-Methionine + ProtoporphyrinogenIX + 2 5'-Deoxyadenosine. EC 1.3.98.3, 1.3.99.22; KEGG R06895; MetaCyc HEMN-RXN; BiGG CPPPGO2; Rhea 15425, 15426, 15427, 15428; also called HemN; Oxygen Independent coproporphyrinogen-III oxidase; coproporphyrinogen III oxidase; coproporphyrinogen dehydrogenase; obsolete duplicate of rxn04704, rxn32318
coproporphyrinogen-III:S-adenosyl-L-methionine oxidoreductase(decarboxylating) (rxn32318): 2 S-Adenosyl-L-methionine + CoproporphyrinogenIII <=> 2 CO2 + 2 L-Methionine + ProtoporphyrinogenIX + 2 5'-Deoxyadenosine. EC 1.3.98.3, 1.3.99.22; KEGG R06895; MetaCyc HEMN-RXN; BiGG CPPPGO2; Rhea 15425, 15426, 15427, 15428; also called HemN; Oxygen Independent coproporphyrinogen-III oxidase; coproporphyrinogen III oxidase; coproporphyrinogen dehydrogenase; obsolete duplicate of rxn04704, rxn32315
unnamed reaction (rxn41977): 12-Dehydrotetracycline + Reduced-Factor-F420 <=> Tetracycline + Oxidized-Factor-F420. EC 1.3.98.4; MetaCyc RXN-17988